Organism: Saccharomyces cerevisiae S288C
Location: Cytoplasm. Golgi apparatus membrane; Peripheral membrane protein. Nucleus
General function: Involved in electron carrier activity
Specific function: Participates as a hydrogen donor in redox reactions through the reversible oxidation of its active center dithiol to a disulfide, accompanied by the transfer of 2 electrons and 2 protons. It is involved in many cellular processes, including deoxyribonucleotide synthesis, repair of oxidatively damaged proteins, protein folding, sulfur metabolism, and redox homeostasis. Thioredoxin-dependent enzymes include phosphoadenosine-phosphosulfate reductase MET16, alkyl- hydroperoxide reductase DOT5, thioredoxin peroxidases TSA1 and TSA2, alkyl hydroperoxide reductase AHP1, and peroxiredoxin HYR1. Thioredoxin is also involved in protection against reducing stress. As part of the LMA1 complex, it is involved in the facilitation of vesicle fusion such as homotypic vacuole and ER- derived COPII vesicle fusion with the Golgi. This activity does not require the redox mechanism. Through its capacity to inactivate the stress response transcription factor YAP1 and its regulator the hydroperoxide stress sensor HYR1, it is involved in feedback regulation of stress response gene expression upon oxidative stress

Reactions
Adenosine triphosphate + thioredoxin dithiol => dATP + thioredoxin disulfide + water
thioredoxin dithiol + Cytidine triphosphate => thioredoxin disulfide + water + dCTP
GTP + thioredoxin dithiol => thioredoxin disulfide + water + dGTP
Uridine triphosphate + thioredoxin dithiol => thioredoxin disulfide + Deoxyuridine triphosphate + water

Metabolites
Adenosine triphosphate; Deoxyuridine triphosphate; Cytidine triphosphate; Uridine triphosphate; NADPH; NADP; GTP; dCTP; dATP; dGTP; hydron; Hydrogen peroxide; water

Gene Ontology
Function: catalytic activity; oxidoreductase activity; electron carrier activity; oxidoreductase activity, acting on a sulfur group of donors; disulfide oxidoreductase activity; protein disulfide oxidoreductase activity
Process: organic ether metabolic process; glycerol ether metabolic process; metabolic process; small molecule metabolic process; cellular process; cellular homeostasis; cell redox homeostasis

References
PMID 1988444, PMID 2026619, PMID 8904340, PMID 9169869, PMID 17322287, PMID 7961686, PMID 4945270, PMID 3060034, PMID 9015301, PMID 9657146, PMID 10681558, PMID 9988687, PMID 11013218, PMID 12437921, PMID 12410842, PMID 11018134, PMID 11169096, PMID 12914955, PMID 14562095, PMID 14562106, PMID 18407956, PMID 17044062

Protein: Thioredoxin-2 (TRX2, YGR209C, UniProt P22803); also called Thioredoxin II, TR-II, Thioredoxin-1